Automatic matches of the figure's words to Homo sapiens gene names (unchecked): EGFR, CDK4, MTOR

Caption: Schematic representation of the cyclinD/CDK4/6 involvement in overpassing resistance to aromatase inhibitors. Aromatase converts androgens (A) in estrogens (E) that bind to ER receptor. The recruitment of co-activators (co-A) allows the binding to ERE element on the target genes and the activation of the transcription. AIs block the production of estrogen inhibiting the ER-driven activation of cell cycle progression. The activation of cyclinD/CDK4/6 complex, mediated by the protein kinase signaling pathway (PI3K/AKT/mTOR), stimulates cell proliferation independently from aromatase. The use of CDK4/6 inhibitor blocks this alternative activation pathway.
Paper: Development of CDK4/6 Inhibitors: A Five Years Update. Alessandra Ammazzalorso, et al. Molecules. 2021 Mar;26(5):1488. PMC7967197, F1
Pathway figure: CyclinD/CDK4/6 involvement in overpassing resistance to aromatase inhibitors
